A lipid-related gene of Caenorhabditis elegans (LIPID MAPS Proteome Database).

Reactome pathways: Asparagine N-linked glycosylation; Biosynthesis of the N-glycan precursor (dolichol lipid-linked oligosaccharide, LLO) and transfer to a nascent protein; Metabolism of proteins; Post-translational protein modification
GO process: transport (IEA)
GO component: integral component of membrane (IEA)
Domains: Mannose-P-dolichol utilization defect 1 protein; PQ-loop repeat

Name of this entry: LMP008015, Protein F38E1.9 (Caenorhabditis elegans).